Relations of Homo sapiens ROR1-AS1 in Comparative Toxicogenomics Database, through Pathway Commons

ROR1-AS1 is affected by 2-palmitoylglycerol [PMID 37199045]; BKM120 [PMID 36139627]; S-(1,2-dichlorovinyl)-L-cysteine [PMID 35811015]; lipopolysaccharide [PMID 35811015]; sotorasib [PMID 36139627]; trametinib [PMID 36139627].